Fukutin-FKRP-TMEM5 multienzyme complex
Organism: Homo sapiens
Complex Portal accession: CPX-7722
Also called: Fukutin-FKRP-RXYLT1 multienzyme complex; FKRP-FKTN-RXYLT1 multienzyme complex

Contributes to the biosynthesis of glycans required for dystroglycan function. O-mannosyl glycans essential for the ligand-binding activity of alpha-dystroglycan (PRO_0000021065) are connected to [- 3-xylosyl-alpha-1,3-glucuronic acid-beta-1-] repeats by a tandem ribitol-phosphate (Rbo-P). FKTN and FKRP encode Rbo-P transferases that synthesize the tandem Rbo-P structure and the ribitol xylosyltransferase, RXYL1, forms a Xylosyl-Rbo-P linkage

Gene Ontology: phosphotransferase activity, for other substituted phosphate groups (GO:0016780); ribitol beta-1,4-xylosyltransferase activity (GO:0120053); protein O-linked mannosylation (GO:0035269); Golgi membrane (GO:0000139); catalytic complex (GO:1902494)

Components:
FKTN (Ribitol-5-phosphate transferase FKTN, UniProt O75072)
FKRP (Ribitol 5-phosphate transferase FKRP, UniProt Q9H9S5)
RXYLT1 (Ribitol-5-phosphate xylosyltransferase 1, UniProt Q9Y2B1)

EC: 2.7.8, 2.4.2.61
Rhea reactions: RHEA:36551, RHEA:57880, RHEA:39867
hu.MAP: huMAP3_00334.1
Evidence: physical interaction evidence used in manual assertion (ECO:0000353); intact:EBI-40263965
References: PMID 29477842